2-Me-Branched-234-Sat-FA (cpd36407) in ModelSEED biochemistry

formula C5H8O2R, charge -1; SMILES *CCC(C)C(=O)[O-]

Synonyms: a 2-methyl branched 2,3,4-saturated fatty acid; a short-chain 2-methyl-branched fatty acid

MetaCyc 2-Me-Branched-234-Sat-FA, Short-Chain-2-Methyl-Fatty-Acids

Formed in:
- H2O + NAD + 2-Me-Branched-234-Sat-FALD <=> NADH + 2 H+ + 2-Me-Branched-234-Sat-FA (rxn41658)
Consumed in:
- ATP + CoA + 2-Me-Branched-234-Sat-FA <=> PPi + AMP + Multi-methyl-branched acyl-CoA (rxn41264)